cdc42
Schizosaccharomyces pombe, Gene Ontology annotations (PomBase)

Regulator gene: SPAC110.03, Rho family GTPase Cdc42

Activated targets (1):
- shk2 (SPAC1F5.09c), PAK-like kinase Shk2: target of protein serine/threonine kinase activator activity, direct assay, PMID 9660818
